NCCRP1 (Homo sapiens): relations recorded in Comparative Toxicogenomics Database
Pathway Commons computed the links between genes from records about chemicals. Many just mean that two genes share a chemical or a treatment in the cited papers.

NCCRP1 has its expression controlled by TGFB1 [PMID 30165855].
NCCRP1 is affected by 17beta-estradiol [PMID 30165855]; Arsenic [PMID 32525701]; Lactic Acid [PMID 30851411]; Licochalcone B [PMID 33647349]; N(alpha)-methyl-L-tryptophan [PMID 31054353]; Resveratrol [PMID 23557933]; S-(1,2-dichlorovinyl)-L-cysteine [PMID 35811015]; benzo[a]pyrene [PMID 27901495]; bis(2-ethylhexyl) phthalate [PMID 31163220]; butanal [PMID 26079696]; cadmium atom [PMID 35301059]; cisplatin [PMID 27392435]; ethylparaben [PMID 37690743]; lipopolysaccharide [PMID 35811015]; paracetamol [PMID 22230336]; prothioconazole [PMID 35048155]; sulforaphane [PMID 31838189]; sunitinib [PMID 31533062]; valproic acid [PMID 25979313, 29154799].